Probable histone-lysine N-methyltransferase PRDM7 (gene PRDM7, UniProt Q9NQW5, HMDBP11897, locus 16q24.3); also called PR domain zinc finger protein 7, PR domain-containing protein 7

Organism: Homo sapiens
EC: 2.1.1.-
Specific function: Probable histone methyltransferase (By similarity).
Domains: SSXRD (PF09514)

Reactions:
S-Adenosylmethionine + L-lysine-[histone] = S-Adenosylhomocysteine + N(6)-methyl-L-lysine-[histone] (experimental data)

Associated metabolites:
S-Adenosylmethionine; S-Adenosylhomocysteine

Gene Ontology:
Biological process: histone lysine methylation; regulation of transcription, DNA-dependent
Cellular component: nucleus; chromosome
Molecular function: histone-lysine N-methyltransferase activity; nucleic acid binding